Automatic matches of the figure's words to Homo sapiens gene names (unchecked): DVL1, VEGFB, MAP2K1, GSK3B, PGF, PIK3R1, VEGFA, HGF, ACTN1, BAD, CTNNB1, MAPK8, IGF1R, PDGFB, HRAS, SRC, BRAF, KRAS, AKT3, PIK3CA, MAP2K2, MAPK3, PRKCB, PIK3R3, PIK3CB, PIK3CD, AKT2, MAPK9, APPL1, BCL2, BCL2L1, MAPK1, EGF, RPS6KA3, BID, PRKCA, JUN, PDPK1, ITGA5, PTEN, PDGFRB, SPP1, XIAP, RALGDS

Caption: Vascular adhesion and leukocyte transmigration. Focal adhesion, Vascular Endothelial Growth Factor (VEGF) - signaling and leukocyte transmigration functional annotations were derived from pathway interactions and merged for visualization due to high overlap (83%). Fold enrichment ​= ​10.39, Benjamini p ​= ​3.24-17, FDR p ​= ​5.16E-19. Connectors indicate pathway (green, 10.98% weight), co-localization (blue, 5.52% weight), predicted interactions (light orange, 18.92%), and physical interactions (light pink, 23.38% weight). Node colors represent the ratio between the average of groups, as indicated. Genes that are decreased in T ratio comparisons are indicated by shades of blue. Genes that are increased in comparisons are indicated in shades of orange. No change is represented in white. (For interpretation of the references to color in this figure legend, the reader is referred to the Web version of this article.)
Paper: Polygenic networks in peripheral leukocytes indicate patterns associated with HIV infection and context-dependent effects of cannabis use. Liana V. Basova, et al. Brain Behav Immun Health. 2022 Mar;20:100414. PMC8808072, F9
Pathway figure: Polygenic networks in peripheral leukocytes indicate patterns associated with HIV infection and context-dependent effects of cannabis use
